Pathway: L-methionine biosynthesis via de novo pathway
Organism: Streptococcus sanguinis (strain SK36)

Class: Amino-acid biosynthesis

Sub-pathway: L-methionine from L-homocysteine (MetE route)
Step 1 of 1: 5-methyltetrahydropteroyltriglutamate--homocysteine methyltransferase, gene metE (SSA_0416), UniProt A3CL11, EC 2.1.1.14
  5-methyltetrahydropteroyltri-L-glutamate + L-homocysteine = tetrahydropteroyltri-L-glutamate + L-methionine [RHEA:21196]
  Cofactors: Zn(2+)
  Function: Catalyzes the transfer of a methyl group from 5-methyltetrahydrofolate to homocysteine resulting in methionine formation.
  Evidence for the pathway: by sequence model

Sub-pathway: O-acetyl-L-homoserine from L-homoserine
Step 1 of 1: Homoserine O-acetyltransferase, gene metAA (SSA_1420), UniProt A3CNR2, EC 2.3.1.31
  L-homoserine + acetyl-CoA = O-acetyl-L-homoserine + CoA [RHEA:13701]
  Location: Cytoplasm
  Evidence for the pathway: by sequence model
